2'-deoxyguanosine
Type: small molecule
Organism: Homo sapiens
Identifier: CHEBI:17172

Targets:
2'-deoxyguanosine (small molecule) up-regulates the quantity of 2'-deoxyguanosine 5'-monophosphate(2-) (small molecule) as its precursor. PMID 20637175